An overview of TAG synthesis pathway
Metabolic
Engineering of Yarrowia lipolytica for
Conversion of Waste Cooking Oil into Omega-3 Eicosapentaenoic
Acid. Jiansong Qin, et al. ACS Eng Au. 2025 Apr 16;5(2). PMC12006985, F3

An overview of TAG synthesis pathway. Metabolite abbreviations: dihydroxyacetone phosphate (DHAP), glycerol-3-phosphate (G3P), lysophosphatidic acid (LPA), phosphatidic acid (PA), diacylglycerol (DAG), monoacylglycerol (MAG)

Automatic matches of the figure's words to Homo sapiens gene names (unchecked): LPA, GPD1, MAG
